MetaCyc pathway class: L-alanine Degradation

ModelSEED biochemistry holds 11 reactions in this class.

Broader classes: Proteinogenic Amino Acid Degradation; Amino Acid Degradation; Degradation/Utilization/Assimilation

Pathways whose reactions all fall in this class (6):
- L-alanine biosynthesis II (1 reactions)
- L-alanine degradation I (7 reactions)
- L-alanine degradation II (to D-lactate) (3 reactions)
- L-alanine degradation III (1 reactions)
- L-alanine degradation IV (1 reactions)
- L-glutamate degradation I (1 reactions)